Automatic matches of the figure's words to Homo sapiens gene names (unchecked): FAR1, FAR2, GNPAT, TMEM86B, PEMT

Caption: Plasmalogen biosynthesis and modulation by alkylglycerol precursors. Dietary alkylglycerols can bypass the rate-limiting peroxisomal biosynthetic steps (red pathway). Metabolites are shown in red and black and enzymes are shown in blue. AADHAP-R, alkyl/acyl-DHAP-reductase; AAG3P-AT, alkyl/acyl-glycero-3-phosphate acyltransferase; ADHAP-S, alkyl DHAP synthase; AG kinase, alkylglycerol kinase; CoA, coenzyme A; CoA-IT, coenzyme A–independent transacylase; C-PT, choline phosphotransferase; i-phospholipase A2, calcium-independent phospholipase A2; Δ1-desaturase, plasmanylethanolamine desaturase; DHAP, dihydroxyacetone phosphate; DHAP-AT, DHAP acyltransferase; E-PT, ethanolamine phosphotransferase; Far1/2, fatty acyl-CoA reductase 1 or 2; GPC, glycerophosphocholine; GPE, glycerophosphoethanolamine; PC, phosphatidylcholine; PE, phosphatidylethanolamine; PEMT, phosphatidylethanolamine N-methyltransferase; PH, phosphohydrolase; PLC, phospholipase C.
Paper: Shark liver oil supplementation enriches endogenous plasmalogens and reduces markers of dyslipidemia and inflammation. Sudip Paul, et al. J Lipid Res. 2021;62:100092. PMC8281607, F2
Pathway figure: Shark liver oil supplementation enriches endogenous plasmalogens and reduces markers of dyslipidemia and inflammation
